EC 1.4.1.1: alanine dehydrogenase (BRENDA) (part 2 of 9)
Reaction: L-alanine + H2O + NAD+ = pyruvate + NH3 + NADH + H+

Natural substrates and products:
- circadian oscillations in alanine dehydrogenase; Euglena gracilis, Euglena gracilis Z [Sulzman 1973]
- enzyme Ald has both pyruvate and glyoxylate aminating activities; Mycobacterium tuberculosis, Mycobacterium tuberculosis H37Rv [Giffin 2012]
- enzyme activity during production phase of the antibiotic A 6599, enzyme induction by an excess of alanine or ammonia; Streptomyces hygroscopicus [Graefe 1974]
- enzyme is involved in taurine metabolism; Bilophila wadsworthia [Laue 2000]
- important role in biosynthesis of erythromycin; Saccharopolyspora erythraea [BRENDA reference 349542]
- strong induction immediately after deflection from aerobic growth suggests that alanine dehydrogenase may be required for the adaption from aerobic growth to anaerobic dormacy, the induction of alanine dehydrogenase may also support the maintenance of the NAD+ pool when oxygen as the terminal electron acceptor becomes limiting; Mycolicibacterium smegmatis [Hutter B; Dick T 1989]
- substrate specifiicty, overview. The enzyme is also active with substrates DL-alanine, L-serine, L-isoleucine, L-threonine, and glycine, with L-serine giving the highest activity rate; Thielaviopsis paradoxa [Al-Onazi 2011]
- the enzyme is induced by carboxylic acids (succinate, malate and pyruvate), although the best induer is alanine. The role of the enzyme may be to balance the alanine level for optimal functioning of bacteroid metabolism rather than to synthesize alanine as the sole product of N2 reduction; Rhizobium leguminosarum [Lodwig 2004]
- the enzyme is required for normal sporulation; Bacillus subtilis [Siranosian 1993]
- the natural substrates of ALD enzymes for oxidative deamination and reductive amination reactions are believed to be L-alanine and pyruvate, respectively; Streptomyces coelicolor, Streptomyces coelicolor A3(2), Streptomyces coelicolor ATCC BAA-471, Streptomyces coelicolor M145 [Van Wieren 2019]
- DL-alanine + H2O + NAD+ <=> pyruvate + NH3 + NADH + H+; Thielaviopsis paradoxa [Al-Onazi 2011]
- glycine + H2O + NAD+ <=> glyoxylate + NH3 + NADH + H+; Thielaviopsis paradoxa [Al-Onazi 2011]
- glyoxylate + NH3 + NADH + H+ => glycine + H2O + NAD+; Aphanothece halophytica, Aphanothece halophytica CM1 [BRENDA reference 762684]
- L-Ala + H2O + NAD+ -> pyruvate + NH3 + NADH; Geobacillus stearothermophilus, Shewanella sp., Shewanella sp. PA-43 [Sakamoto 1990, Irwin 2003]
- L-Ala + H2O + NAD+ -> pyruvate + NH3 + NADH (NH4+ assimilating enzyme); Frankia sp., Saccharopolyspora erythraea [Schultz 1990, BRENDA reference 349542]
- L-Ala + H2O + NAD+ -> pyruvate + NH3 + NADH (alternative route for ammonia assimilation when glutamine synthetase is inactivated); Rhodobacter capsulatus [Caballero 1989]
- L-Ala + H2O + NAD+ -> pyruvate + NH3 + NADH (enzyme formation is effectively induced by Ala); Saccharopolyspora erythraea [BRENDA reference 349542]
- L-Ala + H2O + NAD+ -> pyruvate + NH3 + NADH (enzyme is involved in primary ammonium assimilation and the rapid formation of key metabolites pyruvate and NH3 from L-Ala and also in cell differentiation); Bradyrhizobium japonicum [Mueller 1982]
- L-Ala + H2O + NAD+ -> pyruvate + NH3 + NADH (enzyme is required for utilization of alanine as a sole nitrogen source, enzyme is required for optimal growth under anaerobic conditions); Mycolicibacterium smegmatis [Feng 2002]
- L-Ala + H2O + NAD+ -> pyruvate + NH3 + NADH (involved in taurine catabolism); Ruegeria pomeroyi [Gorzynska 2006]
- L-Ala + H2O + NAD+ -> pyruvate + NH3 + NADH (key enzyme in the metabolism of alanine, Ala is onyl fermented after lactate exhaustion and then at a slow rate); Propionibacterium freudenreichii [Crow 1987]
- L-Ala + H2O + NAD+ -> pyruvate + NH3 + NADH (no function in NH4+-assimilation but rather is required to supply the cells with the appropriate quantities of organic carbon when the organism grows at the expense of L-Ala as C-source and N-source); Rhodobacter capsulatus [BRENDA reference 349567]
- L-Ala + H2O + NAD+ -> pyruvate + NH3 + NADH (physiological role in nitrogen metabolism in Streptomycetes); Kitasatospora aureofaciens [Vancurova 1989]
- L-Ala + H2O + NAD+ -> pyruvate + NH3 + NADH (role in NH3 assimilation and alanine catabolism); Pseudomonas sp., Pseudomonas sp. MA [Bellion 1987]
- L-Ala + H2O + NAD+ -> pyruvate + NH3 + NADH (since the physiological environment of the organism has a neutral pH, it can be assumed that the enzyme catalyzes exclusively the formation of L-Ala); Mycobacterium tuberculosis [Hutter 1999]
- L-Ala + H2O + NAD+ -> pyruvate + NH3 + NADH (the physiological role is to catabolize L-Ala to pyruvate and NH3, inducible by L-Ala, D-Ala and 11 other D-amino acids. The enzyme catabolizes L-Ala, and thereby limits the amount of L-Ala available to alanine racemase for the synthesis of D-Ala); Bacillus subtilis [Berberich 1968]
- L-alanine + H2O + NAD+ -> pyruvate + NH3 + NADH + H+; Aphanothece halophytica, Aphanothece halophytica CM1, Phormidium lapideum [BRENDA reference 762684, Ashida 2021]
- L-alanine + H2O + NAD+ <=> pyruvate + NH3 + NADH + H+; Priestia megaterium, Priestia megaterium WSH-002, Thielaviopsis paradoxa, Mycobacterium tuberculosis, Mycobacterium tuberculosis H37Rv, Alkalihalophilus pseudofirmus, Alkalihalophilus pseudofirmus OF4, Alkalihalophilus pseudofirmus ATCC BAA-2126, Alkalihalophilus pseudofirmus JCM 17055, Helicobacter aurati, Mycolicibacterium smegmatis, Mycolicibacterium smegmatis ATCC 700084, Mycolicibacterium smegmatis mc(2)155, Mycobacterium marinum, Mycobacterium sp. HE5, Mycobacterium marinum ATCC BAA-535, Mycobacterium tuberculosis ATCC 25618, Streptomyces coelicolor, Streptomyces coelicolor A3(2), Streptomyces coelicolor ATCC BAA-471, Streptomyces coelicolor M145, Bacillus subtilis, Bacillus subtilis 168, Amycolatopsis sulphurea [Lu 2013, Al-Onazi 2011, Giffin 2012, He 2018, Hu 2020, Jeong 2018, Jeong 2019, Van Wieren 2019, da Silva 2017, Aktas 2021]
- L-alanine + NAD+ + H2O <=> pyruvate + NH3 + NADH + H+; Geobacillus stearothermophilus, Anabaena sp., Anabaena sp. PCC 7120 [Nakane 2010, Pernil 2010]
- L-isoleucine + H2O + NAD+ <=> 2-oxo-3-methylpentanoate + NH3 + NADH + H+; Thielaviopsis paradoxa [Al-Onazi 2011]
- L-serine + H2O + NAD+ <=> 3-hydroxypyruvate + NH3 + NADH + NH3 + NADH + H+; Thielaviopsis paradoxa [Al-Onazi 2011]
- L-threonine + H2O + NAD+ <=> 3-hydroxy-2-oxobutyrate + NH3 + NADH + H+; Thielaviopsis paradoxa [Al-Onazi 2011]
- pyruvate + NH3 + NADH + H+ -> L-alanine + H2O + NAD+; Bacillus subtilis, Bacillus subtilis natto [Ye 2009a]
- pyruvate + NH3 + NADH + H+ <=> L-alanine + H2O + NAD+; Mycobacterium tuberculosis, Mycobacterium tuberculosis H37Rv, Aphanothece halophytica, Aphanothece halophytica CM1 [Giffin 2012, BRENDA reference 762684]
- pyruvate + NH3 + NADH -> L-Ala + NAD+ + H2O (primary route for alanine synthesis in isolated bacteroids, alanine synthesis and secretion contributes to the efficiency of N2-fixation and therefore biomass accumulation); Rhizobium leguminosarum [Allaway 2000]

Substrates and products:
- Ald catalyzes the reductive amination reaction faster and more efficiently than the oxidative deamination reaction; Mycobacterium tuberculosis, Mycobacterium tuberculosis H37Rv, Mycobacterium tuberculosis ATCC 25618 [Jeong 2019]
- Aspecific enzyme with regard to stereochemistry of the hydrogen transfer to NAD+; Bacillus subtilis [Alizade 1975]
- L-alanine and pyruvate are the preferred substrates of the enzyme for the deamination and amination reaction, respectively. Oxaloacetate, 2-oxobutyrate, 3-fluoropyruvate, 2-oxoglutarate, and glyoxylate show 93.30%, 8.93%, 5.62%, 2.57%, 2.51% activity compared to pyruvate, respectively; Helicobacter aurati [Hu 2020]
- an enzymatic assay system to eliminate or measure D-Ala is constructed using alanine racemase (L-AlaR from Synechocystis sp. PCC6803) and L-alanine dehydrogenase (L-AlaDH from Phormidium lapideum). D-Ala is converted to L-Ala by alanine racemase and then deaminated by L-alanine dehydrogenase with the reduction of NAD+ to NADH, which is determined with water-soluble tetrazolium. NADH nonenzymatically reduces WST-1 to form water soluble formazan.Using the assay system, the D-Ala contents of 7 crustaceans are determined. Method evaluation, overview; Phormidium lapideum [Ashida 2021]
- isozyme HAADH2 has no oxidation activity for 20 amino acids, 3-fluoroalanine, D/L-lactic acid, D/L -DOPA and L-2-aminobutyric acid. It also has no reduction activity for all tested 2-oxo acids; Helicobacter aurati [Hu 2020]
- no activity with taurine; Bilophila wadsworthia [Laue 2000]
- substrate specificity of ScALD: in the reductive amination reaction the enzyme shows low activity with 3-hydroxypyruvate, and glyoxylate, higher activity with 2-oxobutyrate and 2-oxovalerate, best substrate is pyruvate. In the oxidative deamination reaction, ScALD shows low activity with L-2-aminobutyrate, L-serine, L-valine, and L-norvaline, and highest activity with substrate L-alanine. No activity with D-alanine; Streptomyces coelicolor, Streptomyces coelicolor A3(2), Streptomyces coelicolor ATCC BAA-471, Streptomyces coelicolor M145 [Van Wieren 2019]
- the activity assay includes L-alanine, NAD+, phenazine methosulfate and 0.24 mM nitroblue tetrazolium in carbonate buffer (50 mn, pH 10.5); Alkalihalophilus pseudofirmus, Alkalihalophilus pseudofirmus OF4, Alkalihalophilus pseudofirmus ATCC BAA-2126, Alkalihalophilus pseudofirmus JCM 17055 [He 2018]
- transfer of hydride is a partially limiting step and the reaction rate is limited by the release of product NADH. The fluorine constituent doesn't cause a significant change in the area of bonds that are being converted, and deuteriated solvent present in the reaction medium only slightly affects the conversion of [E-S] complex into [E-P] complex; Bacillus subtilis [Szymanska-Majchrzak 2017]
- 2-ketocaproate + NH3 + NADH -> 2-aminocaproate + H2O + NAD+; Bacillus subtilis, Archaeoglobus fulgidus [Yoshida 1965, Schröder 2004]
- 2-oxo-3-methylbutanoate + NH3 + NADH -> L-Val + NAD+ + H2O; Lysinibacillus sphaericus [Ohashima 1979]
- 2-oxobutanoate + NH3 + NADH -> 2-aminobutanoate + H2O + NAD+; Lysinibacillus sphaericus [Itoh 1983]
- 2-oxobutanoate + NH3 + NADH -> 2-aminobutanoate + H2O + NAD+ (15% of maximal activity); Streptomyces fradiae [Vancura 1989]
- 2-oxobutanoate + NH3 + NADH -> 2-aminobutanoate + H2O + NAD+ (15.8% of the activity with pyruvate); Streptomyces phaeochromogenes [Itoh 1983]
- 2-oxobutanoate + NH3 + NADH -> 2-aminobutanoate + H2O + NAD+ (3.7% of the activity with pyruvate); Streptomyces clavuligerus [Aharonowitz 1980]
- 2-oxobutanoate + NH3 + NADH -> 2-aminobutanoate + H2O + NAD+ (4.1% of the activity with pyruvate); Phormidium lapideum [Sawa 1994]
- 2-oxobutanoate + NH3 + NADH -> 2-aminobutanoate + H2O + NAD+ (62% of the activity with pyruvate); Lysinibacillus sphaericus [Ohshima 1990]
- 2-oxobutanoate + NH3 + NADH -> 2-aminobutanoate + H2O + NAD+ (no activity); Streptomyces clavuligerus [Aharonowitz 1980]
- 2-oxobutanoate + NH3 + NADH <=> 2-aminobutanoate + H2O + NAD+; Geobacillus stearothermophilus, Halobacterium salinarum, Lysinibacillus sphaericus [Sakamoto 1990, Keradjopoulos 1979, Ohashima 1979]
- 2-oxobutyrate + NH3 + NADH + H+ <=> L-2-aminobutyrate + H2O + NAD+; Helicobacter aurati, Streptomyces coelicolor [Hu 2020, Van Wieren 2019]
- 2-oxoglutarate + NH3 + NADH + H+ <=> L-glutamate + H2O + NAD+; Helicobacter aurati [Hu 2020]
- 2-oxoglutarate + NH3 + NADH -> L-Gln + NAD+ + H2O (11.7% of the activity with pyruvate); Priestia megaterium [Honorat 1990]
- 2-oxoglutarate + NH3 + NADH -> L-Gln + NAD+ + H2O (no activity); Halobacterium salinarum [Kim 1977]
- 2-oxopentanoate + NH3 + NADH + H+ <=> L-norvaline + H2O + NAD+; Streptomyces coelicolor [Van Wieren 2019]
- 3-bromopyruvate + NH3 + NADH -> 2-amino-3-bromopropanoate + NAD+ + H2O (5.3% of the activity with pyruvate); Priestia megaterium [Honorat 1990]
- 3-fluoropyruvate + NH3 + NADH + H+ -> 3-fluoro-L-alanine + H2O + NAD+; Bacillus subtilis [Szymanska-Majchrzak 2017]
- 3-fluoropyruvate + NH3 + NADH + H+ <=> 3-fluoro-L-alanine + H2O + NAD+ (recombinant enzyme in whole-cell catalysis at 25°C); Helicobacter aurati [Hu 2020]
- 3-fluoropyruvate + NH3 + NADH -> 3-fluoro-L-alanine + H2O + NAD+; Lysinibacillus sphaericus [Ohshima 1989]
- 3-fluoropyruvate + NH3 + NADH -> 3-fluoro-L-alanine + H2O + NAD+ (97% of the activity with pyruvate); Lysinibacillus sphaericus [Ohshima 1990]
- 3-fluoropyruvate + NH3 + NADH -> ? + H2O + NAD+; Archaeoglobus fulgidus [Schröder 2004]
- 3-fluoropyruvate + NH3 + NADH -> ? + H2O + NAD+ (74% of the activity with pyruvate); Vibrio proteolyticus [Kato 2003]
- 3-hydroxypyruvate + NH3 + NADH + H+ <=> L-serine + H2O + NAD+; Streptomyces coelicolor [Van Wieren 2019]
- 3-hydroxypyruvate + NH3 + NADH -> L-Ser + H2O + NAD+; Lysinibacillus sphaericus, Streptomyces clavuligerus [Itoh 1983]
- 3-hydroxypyruvate + NH3 + NADH -> L-Ser + H2O + NAD+ (123% of the activity with pyruvate); Lysinibacillus sphaericus [Ohshima 1990]
- 3-hydroxypyruvate + NH3 + NADH -> L-Ser + H2O + NAD+ (32.3% of the activity with pyruvate); Streptomyces phaeochromogenes [Itoh 1983]
- 3-hydroxypyruvate + NH3 + NADH -> L-Ser + H2O + NAD+ (54% of the activity with pyruvate); Vibrio proteolyticus [Kato 2003]
- 3-hydroxypyruvate + NH3 + NADH -> L-Ser + H2O + NAD+ (6.9% of the activity with pyruvate); Streptomyces clavuligerus [Aharonowitz 1980]
- 3-hydroxypyruvate + NH3 + NADH -> Ser + H2O + NAD+ (15.4% of the activity with pyruvate); Phormidium lapideum [Sawa 1994]
- 4-methyl-2-oxopentanoate + NH3 + NADH -> 2-amino-4-methylpentanoate + NAD+ + H2O; Bacillus subtilis, Halobacterium salinarum [Yoshida 1965, Kim 1977]
- 4-methyl-2-oxopentanoate + NH3 + NADH -> 2-amino-4-methylpentanoate + NAD+ + H2O (1.6% of the activity with pyruvate); Priestia megaterium [Honorat 1990]
- D-Ala + H2O + NAD+ -> pyruvate + NH3 + NADH (3.5% of the activity with L-Ala); Bilophila wadsworthia [Laue 2000]
- D-Ala + H2O + NAD+ -> pyruvate + NH3 + NADH (32.3% of the activity with L-Ala); Priestia megaterium [Honorat 1990]
- D-Ser + H2O + NAD+ -> 3-hydroxypyruvate + NH3 + NADH (1.3% of the activity with L-Ser); Priestia megaterium [Honorat 1990]
- D-Ser + H2O + NAD+ <=> 3-hydroxypyruvate + NH3 + NADH (4.4% of the activity with L-Ala); Bilophila wadsworthia [Laue 2000]
- D-Ser + H2O + NAD+ <=> 3-hydroxypyruvate + NH3 + NADH (in the reverse reaction the enzyme reacts at 9.3% of the activity with pyruvate); Bilophila wadsworthia [Laue 2000]
- Gly + H2O + NAD+ <=> glyoxylate + NH3 + NADH; Mycolicibacterium smegmatis [Usha 2002]
- glyoxalate + NH3 + NADH + H+ <=> aminoacetate + H2O + NAD+; Bacillus subtilis [Yoshida 1965]
- glyoxylate + NH3 + NADH + H+ <=> glycine + H2O + NAD+; Helicobacter aurati, Streptomyces coelicolor [Hu 2020, Van Wieren 2019]
- glyoxylate + NH3 + NADH + H+ => glycine + NAD+ (the enzyme catalyzes the reductive amination of glyoxylate to glycine, but not the reverse reaction); Mycobacterium tuberculosis, Mycolicibacterium smegmatis, Mycobacterium sp. HE5, Mycolicibacterium smegmatis ATCC 700084, Mycobacterium tuberculosis H37Rv, Mycobacterium tuberculosis ATCC 25618, Mycolicibacterium smegmatis mc(2)155 [Jeong 2019]
- glyoxylate + NH3 + NADH -> aminoacetate + NAD+ + H2O; Lysinibacillus sphaericus, Streptomyces clavuligerus, Halobacterium salinarum, Bilophila wadsworthia [Itoh 1983, Keradjopoulos 1979, Ohashima 1979, Kim 1977, Laue 2000]
- glyoxylate + NH3 + NADH -> aminoacetate + NAD+ + H2O (1.2% of the activity with pyruvate); Phormidium lapideum [Sawa 1994]
- glyoxylate + NH3 + NADH -> aminoacetate + NAD+ + H2O (13.3% of the activity with pyruvate); Streptomyces phaeochromogenes [Itoh 1983]
- glyoxylate + NH3 + NADH -> aminoacetate + NAD+ + H2O (5.6% of the activity with pyruvate); Streptomyces clavuligerus [Aharonowitz 1980]
- glyoxylate + NH3 + NADH -> aminoacetate + NAD+ + H2O (6.2% of the activity with pyruvate); Priestia megaterium [Honorat 1990]
- hydroxypyruvate + NH3 + NADH -> L-Ser + NAD+ + H2O; Bacillus subtilis, Halobacterium salinarum [Yoshida 1965, Keradjopoulos 1979]
- ketovalerate + NH3 + NADH -> 2-aminovalerate + H2O + NAD+; Archaeoglobus fulgidus [Schröder 2004]
- L-2-amino-4-pentenoate + H2O + NAD+ -> 2-oxo-4-pentenoate + NH3 + NADH; Mycobacterium tuberculosis, Mycobacterium tuberculosis H37Rv [Fernandes 2015]
- L-2-aminobutanoate + H2O + NAD+ -> 2-oxobutanoate + NH3 + NADH + H+; Bacillus subtilis, Lysinibacillus sphaericus [Itoh 1983]
- L-2-aminobutanoate + H2O + NAD+ -> 2-oxobutanoate + NH3 + NADH + H+ (1.6% of the activity with L-Ala); Streptomyces phaeochromogenes [Itoh 1983]
- L-2-aminobutanoate + H2O + NAD+ -> 2-oxobutanoate + NH3 + NADH + H+ (2.4% of the activity with L-Ala); Lysinibacillus sphaericus [Ohshima 1990]
- L-2-aminobutanoate + H2O + NAD+ <=> 2-oxobutanoate + NH3 + NADH + H+; Halobacterium salinarum, Lysinibacillus sphaericus [Keradjopoulos 1979, Ohashima 1979, Kim 1977]
- L-2-aminobutanoate + H2O + NAD+ <=> 2-oxobutanoate + NH3 + NADH + H+ (0.7% of the activity with L-Ala); Mycobacterium tuberculosis [Hutter 1999]
- L-2-aminobutanoate + H2O + NAD+ <=> 2-oxobutanoate + NH3 + NADH + H+ (10.4% of the activity with L-Ala); Bilophila wadsworthia [Laue 2000]
- L-2-aminobutanoate + H2O + NAD+ <=> 2-oxobutanoate + NH3 + NADH + H+ (13.3% of the activity with L-Ala); Bacillus subtilis [Yoshida 1965]
- L-2-aminobutanoate + H2O + NAD+ <=> 2-oxobutanoate + NH3 + NADH + H+ (7.5% of the activity with L-Ala); Geobacillus stearothermophilus [Sakamoto 1990]
- L-2-aminobutanoate + H2O + NAD+ <=> 2-oxobutanoate + NH3 + NADH + H+ (8.7% of the activity with L-Ala); Klebsiella aerogenes [Chowdhury 1998]
- L-2-aminobutanoate + H2O + NAD+ <=> 2-oxobutanoate + NH3 + NADH + H+ (in the reverse reaction 2-oxobutanoate reacts with 1.2% of the activity with pyruvate); Mycobacterium tuberculosis [Hutter 1999]
- L-2-aminobutanoate + H2O + NAD+ <=> 2-oxobutanoate + NH3 + NADH + H+ (in the reverse reaction 2-oxobutanoate reacts with 2.0% of the activity with pyruvate); Klebsiella aerogenes [Chowdhury 1998]
- L-2-aminobutanoate + H2O + NAD+ <=> 2-oxobutanoate + NH3 + NADH + H+ (in the reverse reaction 2-oxobutanoate reacts with 79% of the activity with pyruvate); Geobacillus stearothermophilus [Sakamoto 1990]
- L-2-aminobutanoate + H2O + NAD+ <=> 2-oxobutanoate + NH3 + NADH + H+ (in the reverse reaction the enzyme reacts at 15.3% of the activity with pyruvate); Bilophila wadsworthia [Laue 2000]
- L-2-aminobutyrate + H2O + NAD+ <=> 2-oxobutyrate + NH3 + NADH; Archaeoglobus fulgidus [Schröder 2004]
- L-2-aminobutyrate + H2O + NAD+ <=> 2-oxobutyrate + NH3 + NADH + H+; Streptomyces coelicolor [Van Wieren 2019]
- L-Ala + H2O + 1,N6-etheno-NAD+ -> pyruvate + NH3 + 1,N6-etheno-NADH (45% of the activity with NAD+); Kitasatospora aureofaciens [Vancurova 1989]
- L-Ala + H2O + 1,N6-etheno-NAD+ -> pyruvate + NH3 + 1,N6-etheno-NADH (59% of the activity with NAD+); Streptomyces fradiae [Vancura 1989]
- L-Ala + H2O + 3-acetylpyridine-NAD+ -> pyruvate + H2O + 3-acetylpyridine-NADH (43% of the activity with NAD+); Klebsiella aerogenes [Chowdhury 1998]
- L-Ala + H2O + 3-acetylpyridine-NAD+ -> pyruvate + H2O + 3-acetylpyridine-NADH (62% of the activity with NAD+); Streptomyces fradiae [Vancura 1989]
- L-Ala + H2O + 3-acetylpyridine-NAD+ -> pyruvate + H2O + 3-acetylpyridine-NADH (as active as NAD+); Kitasatospora aureofaciens [Vancurova 1989]
- L-Ala + H2O + 3-pyridinealdehyde-NAD+ -> ? (5.0% of the activity with NAD+); Kitasatospora aureofaciens [Vancurova 1989]
- L-Ala + H2O + deamino-NAD+ -> pyruvate + NH3 + deamino-NADH (4.4% of the activity with NAD+); Klebsiella aerogenes [Chowdhury 1998]
- L-Ala + H2O + deamino-NAD+ -> pyruvate + NH3 + deamino-NADH (77% of the activity with NAD+); Streptomyces fradiae [Vancura 1989]
- L-Ala + H2O + deamino-NAD+ -> pyruvate + NH3 + deamino-NADH (90.2% of the activity with NAD+); Kitasatospora aureofaciens [Vancurova 1989]
- L-Ala + H2O + NAD+ -> pyruvate + NH3 + NADH; Shewanella sp., Phormidium lapideum, Phormidium lapideum Ac10, Shewanella sp. Ac10, Bacillus subtilis, Geobacillus stearothermophilus, Geobacillus stearothermophilus XL-65-6 [Ashida 2004, Forde 2005, Wada 2007, Zhang 2007, Baysal 2007]
- L-Ala + H2O + NAD+ -> pyruvate + NH3 + NADH (Mycobacterium tuberculosis displays less Ald activity than the complemented Mycobacterium bovis BCG strain); Mycobacterium tuberculosis [Scandurra 2006]
- L-Ala + H2O + NAD+ <=> pyruvate + NH3 + NADH; Propionibacterium freudenreichii, Bacillus subtilis, Geobacillus stearothermophilus, Acholeplasma laidlawii, Priestia megaterium, Frankia sp., Saccharopolyspora erythraea, Lysinibacillus sphaericus, Rhodobacter capsulatus, Kitasatospora aureofaciens, Streptomyces fradiae, Bacillus cereus, Desulfovibrio sp., Desulforamulus ruminis, Weizmannia coagulans, Bacillus sp. (in: Bacteria), Streptomyces coelicolor, Streptomyces griseus, Streptomyces albus, Streptomyces olivochromogenes, Streptomyces phaeochromogenes, Streptomyces flaveus, Streptomyces bobili, Streptomyces roseochromogenus, Streptomyces ruber, Streptomyces aureus, Streptomyces lydicus, Streptomyces hygroscopicus, Streptomyces caespitosus, Streptomyces clavuligerus, Streptomyces griseoluteus, Kitasatospora albolonga, Micromonospora melanosporea, Streptomyces roseus, Pseudomonas sp., Pseudomonas sp. MA, Pseudomonas sp. AM1, [Bacillus] caldolyticus, Anoxybacillus flavithermus, Desulfovibrio desulfuricans, Phormidium lapideum, Euglena gracilis, Euglena gracilis Z, Bradyrhizobium japonicum, Anabaena cylindrica, Thermus thermophilus, Halobacterium salinarum, Bacillus licheniformis, Bacillus thuringiensis, Bacillus cereus T, Bilophila wadsworthia, Mycobacterium tuberculosis, Rhizobium leguminosarum, Bacteria, Vibrio proteolyticus, Shewanella sp., Rhizobium sp., Mycolicibacterium smegmatis, Archaeoglobus fulgidus, Carnobacterium sp., Carnobacterium sp. St2, Shewanella sp. Ac10, Klebsiella aerogenes, Bacillus japonicum, Thermus caldophilus, Thermus caldophilus GK24, Priestia megaterium LA 199 [Crow 1987, Nitta 1974, Sakamoto 1990, Glasfeld 1990, Honorat 1990, Schultz 1990, BRENDA reference 349542, Kuroda 1990, Ohshima 1989, Caballero 1989, Vancurova 1989, Vancura 1989, Vancurova 1988, Weiss 1988, Porumb 1987, Stams 1986, Ohshima 1985, Yoshida 1965, Itoh 1983, Bellion 1983, Lauwers 1983, Grimshaw 1981a, Grimshaw 1981b, Germano 1968, Alizade 1975]

References:
[Crow 1987] Crow, V.L. Properties of alanine dehydrogenase and aspartase from Propionibacterium freudenreichii subsp. shermanii (1987), Appl. Environ. Microbiol., 53, 1885-1892.
[Nitta 1974] Nitta, Y.; Yasuda, Y.; Tochikubo, K.; Hachisuka, Y. L-Amino acid dehydrogenases in Bacillus subtilis spores (1974), J. Bacteriol., 117, 588-592.
[Sakamoto 1990] Sakamoto, Y.; Nagata, S.; Esaki, N.; Tanaka, H.; Soda, K. Gene cloning, purification and characterization of thermostable alanine dehydrogenase of bacillus stearothermophilus (1990), J. Ferment. Bioeng., 69, 154-158.
[Ohshima 1990] Ohshima, T.; Sakane, M.; Yamazaki, T.; Soda, K. Thermostable alanine dehydrogenase from thermophilic Bacillus sphaericus DSM 462. Purification, characterization and kinetic mechanism (1990), Eur. J. Biochem., 191, 715-720.
[Glasfeld 1990] Glasfeld, A.; Leanz, G.F.; Benner, S.A. The stereospecificities of seven dehydrogenases from Acholeplasma laidlawii. The simplest historical model that explains dehydrogenase stereospecificity (1990), J. Biol. Chem., 265, 11692-11699.
[Honorat 1990] Honorat, A.; Monot, F.; Ballerini, D. Synthesis of L-alanine and L-valine by enzyme systems from Bacillus megaterium (1990), Enzyme Microb. Technol., 12, 515-520.
[Schultz 1990] Schultz, N.A.; Benson, D.R. Enzymes of ammonia assimilation in hyphae and vesicles of Frankia sp. strain CpI1 (1990), J. Bacteriol., 172, 1380-1384.
[BRENDA reference 349542] BRENDA reference 349542 
[Kuroda 1990] Kuroda, S.; Tanizawa, K.; Sakamoto, Y.; Tanaka, H.; Soda, K. Alanine dehydrogenases from two Bacillus species with distinct thermostabilities: molecular cloning, DNA and protein sequence determination, and structural comparison with other NAD(P)(+)-dependent dehydrogenases (1990), Biochemistry, 29, 1009-1015.
[Ohshima 1989] Ohshima, T.; Wandrey, C.; Conrad, D. Continous production of 3-fluoro-L-alanine dehydrogenase (1989), Biotechnol. Bioeng., 34, 394-397.
[Caballero 1989] Caballero, F.J.; Cardenas, J.; Castillo, F. Purification and properties of L-alanine dehydrogenase of the phototrophic bacterium Rhodobacter capsulatus E1F1 (1989), J. Bacteriol., 171, 3205-3210.
[Vancurova 1989] Vancurova, I.; Vancura, A.; Volc, J.; Neuzil, J.; Behal, V. A further characterization of alanine dehydrogenase from Streptomyces aureofaciens (1989), J. Basic Microbiol., 29, 185-189.
[Vancura 1989] Vancura, A.; Vancurova, I.; Volc, J.; Jones, S.K.T.; Flieger, M.; Basarova, G.; Behal, V. Alanine dehydrogenase from Streptomyces fradiae. Purification and properties (1989), Eur. J. Biochem., 179, 221-227.
[Vancurova 1988] Vancurova, I.; Vancura, A.; Volc, J.; Neuzil, J.; Flieger, M.; Basarova, G.; Behal, V. Purification and partial characterization of alanine dehydrogenase from Streptomyces aureofaciens (1988), Arch. Microbiol., 150, 438-440.
[Weiss 1988] Weiss, P.M.; Chen, C.Y.; Cleland, W.W.; Cook, P.F. Use of primary deuterium and 15N isotope effects to deduce the relative rates of steps in the mechanisms of alanine and glutamate dehydrogenases (1988), Biochemistry, 27, 4814-4822.
[Bellion 1987] Bellion, E.; Tan, F. An NAD+-dependent alanine dehydrogenase from a methylotrophic bacterium (1987), Biochem. J., 244, 565-570.
[Porumb 1987] Porumb, H.; Vancea, D.; Muresan, L.; Presecan, E.; Lascu, I.; Petrescu, I.; Porumb, T.; Pop, R.; Barzu, O. Structural and catalytic properties of L-alanine dehydrogenase from Bacillus cereus (1987), J. Biol. Chem., 262, 4610-4615.
[Stams 1986] Stams, A.J.M.; Hansen, T.A. Metabolism of L-alanine in Desulfotomaculum ruminis and two marine Desulfovibrio strains (1986), Arch. Microbiol., 145, 277-279.
[Ohshima 1985] Ohshima, T.; Wandrey, C.; Sugiura, M.; Soda, K. Screening of thermostable leucine and alanine dehydrogenases in thermophilic Bacillus strains (1985), Biotechnol. Lett., 7, 871-876.
[Yoshida 1965] Yoshida, A.; Freese, E. Enzymic properties of Alanine dehydrogenase of Bacillus subtilis (1965), Biochim. Biophys. Acta, 96, 248-262.
[Itoh 1983] Itoh, N.; Morikawa, R.; Itoh, N.; Morikawa, R. Crystallization and properties of L-alanine dehydrogenase from Streptomyces phaeochromogenes (1983), Agric. Biol. Chem., 47, 2511-2519.
[Bellion 1983] Bellion, E.; Bolbot, J.A. Nitrogen assimilation in facultative methylotrophic bacteria (1983), Curr. Microbiol., 9, 37-44.
[Lauwers 1983] Lauwers, A.M.; Heinen, W. Thermal properties of enzymes from Bacillus flavothermus, grown between 34 and 70¦C (1983), Antonie van Leeuwenhoek, 49, 191-201.
[Grimshaw 1981a] Grimshaw, C.E.; Cleland, W.W. Kinetic mechanism of Bacillus subtilis L-alanine dehydrogenase (1981), Biochemistry, 20, 5650-5655.
[Grimshaw 1981b] Grimshaw, C.E.; Cook, P.F.; Cleland, W.W. Use of isotope effects and pH studies to determine the chemical mechanism of Bacillus subtilis L-alanine dehydrogenase (1981), Biochemistry, 20, 5655-5661.
[Germano 1968] Germano, G.J.; Anderson, K.E. Purification and properties of L-alanine dehydrogenase from Desulfovibrio desulfuricans (1968), J. Bacteriol., 96, 55-60.
[Alizade 1975] Alizade, M.A.; Bressler, R.; Brendel, K. Stereochemistry of the hydrogen transfer to NAD catalyzed by (S)alanine dehydrogenase from Bacillus subtilis (1975), Biochim. Biophys. Acta, 397, 5-8.
[Sawa 1994] Sawa, Y.; Tani, M.; Murata, K.; Shibata, H.; Ochiai, H. Purification and characterization of alanine dehydrogenase from a cyanobacterium, Phormidium lapideum (1994), J. Biochem., 116, 995-1000.
[Sulzman 1973] Sulzman, F.M.; Edmunds, L.N. Characterization of circadian oscillations in alanine dehydrogenase activity in non-dividing populations of Euglena gracilis (Z) (1973), Biochim. Biophys. Acta, 320, 594-609.
[Mueller 1982] Mueller, P.; Werner, D. Alanine dehydrogenase from bacteroids and free living cells of Rhizobium japonicum (1982), Z. Naturforsch. C, 37, 927-936.
[BRENDA reference 349567] BRENDA reference 349567 
[Aharonowitz 1980] Aharonowitz, Y.; Friedrich, C.G. Alanine dehydrogenase of the beta-lactam antibiotic producer Streptomyces clavuligerus (1980), Arch. Microbiol., 125, 137-142.
[Keradjopoulos 1979] Keradjopoulos, D.; Holldorf, A.W. Purification and properties of alanine dehydrogenase from Halobacterium salinarium (1979), Biochim. Biophys. Acta, 570, 1-10.
[Ohashima 1979] Ohashima, T.; Soda, K. Purification and properties of alanine dehydrogenase from Bacillus sphaericus (1979), Eur. J. Biochem., 100, 29-39.
[Kim 1977] Kim, E.K.; Fitt, P.S. Partial purification and properties of Halobacterium cutirubrum L-alanine dehydrogenase (1977), Biochem. J., 161, 313-320.
[Graefe 1974] Graefe, U.; Bocker, H.; Reinhardt, G.; Tkocz, H.; Thrum, H. Activity of alanine dehydrogenase and production of antibiotic in cultures of Streptomyces hygroscopicus JA 6599 (1974), Z. Allg. Mikrobiol., 14, 181-192.
[Laue 2000] Laue, H.; Cook, A.M. Purification, properties and primary structure of alanine dehydrogenase involved in taurine metabolism in the anaerobe Bilophila wadsworthia (2000), Arch. Microbiol., 174, 162-167.
[Allaway 2000] Allaway, D.; Lodwig, E.M.; Crompton, L.A.; Wood, M.; Parsons, R.; Wheeler, T.R.; Poole, P.S. Identification of alanine dehydrogenase and its role in mixed secretion of ammonium and alanine by pea bacteroids (2000), Mol. Microbiol., 36, 508-515.
[Hutter 1999] Hutter, B.; Singh, M. Properties of the 40 kDa antigen of Mycobacterium tuberculosis, a functional L-alanine dehydrogenase (1999), Biochem. J., 343, 669-672.
[Feng 2002] Feng, Z.; Caceres, N.E.; Sarath, G.; Barletta, R.G. Mycobacterium smegmatis L-Alanine Dehydrogenase (Ald) Is Required for Proficient Utilization of Alanine as a Sole Nitrogen Source and Sustained Anaerobic Growth (2002), J. Bacteriol., 184, 5001-5010.
[Usha 2002] Usha, V.; Jayaraman, R.; Toro, J.C.; Hoffner, S.E.; Das, K.S. Glycine and alanine dehydrogenase activities are catalyzed by the same protein in Mycobacterium smegmatis: upregulation of both activities under microaerophilic adaptation (2002), Can. J. Microbiol., 48, 7-13.
[Chowdhury 1998] Chowdhury, E.K.; Saitoh, T.; Nagata, S.; Ashiuchi, M.; Misono, H. Alanine dehydrogenase from Enterobacter aerogenes: purification, characterization, and primary structure (1998), Biosci. Biotechnol. Biochem., 62, 2357-2363.
[Hutter B; Dick T 1989] Hutter B; Dick T Increased alanine dehydrogenase activity during dormancy in Mycobacterium smegmatis (1989), FEMS Microbiol. Lett., 167, 7-11.
[Siranosian 1993] Siranosian, Kathryn Jaacks; Ireton, Keith; Grossman, Alan D. Alanine dehydrogenase (ald) is required for normal sporulation in Bacillus subtilis (1993), J. Bacteriol., 175, 6789-6796.
[Berberich 1968] Berberich, Robert; Kaback, Michael; Freese, Ernst. D-Amino acids as inducers of L-alanine dehydrogenase in Bacillus subtilis (1968), J. Biol. Chem., 243, 1008-1013.
[Irwin 2003] Irwin, J.A.; Lynch, S.V.; Coughlan, S.; Baker, P.J.; Gudmundsson, H.M.; Alfredsson, G.A.; Rice, D.W.; Engel, P.C. Alanine dehydrogenase from the psychrophilic bacterium strain PA-43: overexpression, molecular characterization, and sequence analysis (2003), Extremophiles, 7, 135-143.
[Schröder 2004] Schröder, I.; Vadas, A.; Johnson, E.; Lim, S.; Monbouquette, H.G. A novel archaeal alanine dehydrogenase homologous to ornithine cyclodeaminase and mu-crystallin (2004), J. Bacteriol., 186, 7680-7689.
[Lodwig 2004] Lodwig, E.; Kumar, S.; Allaway, D.; Bourdes, A.; Prell, J.; Priefer, U.; Poole, P. Regulation of L-alanine dehydrogenase in Rhizobium leguminosarum bv. viciae and its role in pea nodules (2004), J. Bacteriol., 186, 842-849.
[Kato 2003] Kato, S.i.; Ohshima, T.; Galkin, A.; Kulakova, L.; Yoshimura, T.; Esaki, N. Purification and characterization of alanine dehydrogenase from a marine bacterium,Vibrio proteolyticus (2003), J. Mol. Catal. B, 23, 373-378.
[Ashida 2004] Ashida, H.; Galkin, A.; Kulakova, L.; Sawa, Y.; Nakajima, N.; Esaki, N. Conversion of cofactor specificities of alanine dehydrogenases by site-directed mutagenesis (2004), J. Mol. Catal. B, 30, 173-176.
[Forde 2005] Forde, J.; Oakey, L.; Jennings, L.; Mulcahy, P. Fundamental differences in bioaffinity of amino acid dehydrogenases for N6- and S6-linked immobilized cofactors using kinetic-based enzyme-capture strategies (2005), Anal. Biochem., 338, 102-112.
[Scandurra 2006] Scandurra, G.M.; Ryan, A.A.; Pinto, R.; Britton, W.J.; Triccas, J.A. Contribution of L-alanine dehydrogenase to in vivo persistence and protective efficacy of the BCG vaccine (2006), Microbiol. Immunol., 50, 805-810.
[Wada 2007] Wada, M.; Narita, K.; Yokota, A. Alanine production in an H+-ATPase- and lactate dehydrogenase-defective mutant of Escherichia coli expressing alanine dehydrogenase (2007), Appl. Microbiol. Biotechnol., 76, 819-825.
[Zhang 2007] Zhang, X.; Jantama, K.; Moore, J.C.; Shanmugam, K.T.; Ingram, L.O. Production of L-alanine by metabolically engineered Escherichia coli (2007), Appl. Microbiol. Biotechnol., 77, 355-366.
[Baysal 2007] Baysal, S.H.; Uslan, A.H.; Pala, H.H.; Tuncoku, O. Encapsulation of PEG-urease/PEG-AlaDH within sheep erythrocytes and determination of the systems activity in lowering blood levels of urea in animal models (2007), Artif. Cells Blood Substit. Immobil. Biotechnol., 35, 391-403.
[Gorzynska 2006] Gorzynska, A.K.; Denger, K.; Cook, A.M.; Smits, T.H. Inducible transcription of genes involved in taurine uptake and dissimilation by Silicibacter pomeroyi DSS-3T (2006), Arch. Microbiol., 185, 402-406.
[Ye 2009a] Ye, W.; Huo, G.; Chen, J.; Liu, F.; Yin, J.; Yang, L.; Ma, X. Heterologous expression of the Bacillus subtilis (natto) alanine dehydrogenase in Escherichia coli and Lactococcus lactis (2009), Microbiol. Res., 165, 268-275.
[Nakane 2010] Nakane, K.; Suye, S.; Ueno, T.; Ohno, Y.; Ishikawa, T.; Ogihara, T.; Ogata, N. Coimmobilization of malic enzyme and alanine dehydrogenase on organic-inorganic hybrid gel fibers and the production of L-alanine from malic acid using the fibers with coenzyme regeneration (2010), J. Appl. Polym. Sci., 116, 2901-2905.
[Pernil 2010] Pernil, R.; Herrero, A.; Flores, E. Catabolic function of compartmentalized alanine dehydrogenase in the heterocyst-forming cyanobacterium Anabaena sp. strain PCC 7120 (2010), J. Bacteriol., 192, 5165-5172.
[Lu 2013] Lu, X.; Yi, Q.; Zhang, G.; Zhu, X.; Zhou, H.; Dong, H. Crystallization and preliminary X-ray analysis of an alanine dehydrogenase from Bacillus megaterium WSH-002 (2013), Acta Crystallogr. Sect. F, 69, 934-936.
[Al-Onazi 2011] Al-Onazi, M.; Al-Dahain, S.; El-Ansary, A.; Marraiki, N. Isolation and characterization of Thielaviopsis paradoxa L-alanine dehydrogenase (2011), Asian J. Appl. Sci., 4, 702-711.
[Giffin 2012] Giffin, M.M.; Modesti, L.; Raab, R.W.; Wayne, L.G.; Sohaskey, C.D. ald of Mycobacterium tuberculosis encodes both the alanine dehydrogenase and the putative glycine dehydrogenase (2012), J. Bacteriol., 194, 1045-1054.
[Szymanska-Majchrzak 2017] Szymanska-Majchrzak, J.; Palka, K.; Kanska, M. Isotopic effects in mechanistic studies of biotransformations of fluorine derivatives of L-alanine catalysed by L-alanine dehydrogenase (2017), Appl. Radiat. Isot., 123, 21-25 .
[Fernandes 2015] Fernandes, P.; Aldeborgh, H.; Carlucci, L.; Walsh, L.; Wasserman, J.; Zhou, E.; Lefurgy, S.; Mundorff, E. Alteration of substrate specificity of alanine dehydrogenase (2015), Protein Eng. Des. Sel., 28, 29-35 .
[BRENDA reference 762684] BRENDA reference 762684 
[Ashida 2021] Ashida, H.; Sawa, Y.; Yoshimura, T. Enzymatic determination of D-alanine with L-alanine dehydrogenase and alanine racemase (2021), Biosci. Biotechnol. Biochem., 85, 2221-2223 .
[He 2018] He, G.; Xu, S.; Wang, S.; Zhang, Q.; Liu, D.; Chen, Y.; Ju, J.; Zhao, B. A conserved residue of L-alanine dehydrogenase from Bacillus pseudofirmus, Lys-73, participates in the catalytic reaction through hydrogen bonding (2018), Enzyme Microb. Technol., 110, 61-68 .
[Hu 2020] Hu, X.; Bai, Y.; Fan, T.P.; Zheng, X.; Cai, Y. A novel type alanine dehydrogenase from Helicobacter aurati molecular characterization and application (2020), Int. J. Biol. Macromol., 161, 636-642 .
[Jeong 2018] Jeong, J.A.; Park, S.W.; Yoon, D.; Kim, S.; Kang, H.Y.; Oh, J.I. Roles of alanine dehydrogenase and induction of its gene in Mycobacterium smegmatis under respiration-inhibitory conditions (2018), J. Bacteriol., 200, e00152-18 .
[Jeong 2019] Jeong, J.A.; Oh, J.I. Alanine dehydrogenases in mycobacteria (2019), J. Microbiol., 57, 81-92 .
[Van Wieren 2019] Van Wieren, A.; Cook, R.; Majumdar, S. Characterization of alanine dehydrogenase and its effect on Streptomyces coelicolorA3(2) development in liquid culture (2019), J. Mol. Microbiol. Biotechnol., 29, 57-65 .
[da Silva 2017] da Silva, E.; Gomez-Vallejo, V.; Llop, J.; Lopez-Gallego, F. Structural, kinetic and operational characterization of an immobilized L-aminoacid dehydrogenase (2017), Process Biochem., 57, 80-86 .
[Aktas 2021] Aktas, F. Heterologous expression and partial characterization of a new alanine dehydrogenase from Amycolatopsis sulphurea (2021), Protein J., 40, 342-347 .